(5R)-5-hydroxy-L-lysyl-[collagen] + L-methionyl-[collagen] + hypobromite = [collagen]-(5R)-5-hydroxy-L-lysyl-N-S-L-methionyl-[collagen] + bromide + H2O + H(+)
Rhea reaction RHEA:66012

Participants:
- (5R)-5-hydroxy-L-lysyl-[collagen]: GENERIC:12752; reactive part (5R)-5-hydroxy-L-lysine residue (CHEBI:133442)
- L-methionyl-[collagen]: GENERIC:16949; reactive part L-methionine residue (CHEBI:16044)
- hypobromite: CHEBI:29250; formula BrO, charge -1; SMILES [O-]Br
- [collagen]-(5R)-5-hydroxy-L-lysyl-N-S-L-methionyl-[collagen]: GENERIC:16950; reactive part S-[(5R)-5-hydroxy-L-lysyl]-L-methionine sulfilimine residue (CHEBI:166866)
- bromide: CHEBI:15858; formula Br, charge -1; SMILES [Br-]
- H2O [water]: CHEBI:15377; formula H2O, charge 0; SMILES O
- H(+) [hydron]: CHEBI:15378; formula H, charge 1; SMILES [H+]
Reaction SMILES (left to right): *N[C@@H](CC[C@@H](O)C[NH3+])C(*)=O.*N[C@@H](CCSC)C(*)=O.[O-]Br>>*N[C@@H](CC[C@@H](O)C/N=S(\C)CC[C@H](N*)C(*)=O)C(*)=O.[Br-].[H]O[H].[H+]
Status: approved, chemically balanced.
Comment: This reaction can occur spontaneously. RHEA:66012 part of RHEA:66008.

Enzymes curated in Swiss-Prot (2 proteins, 2 organisms):
- Drosophila melanogaster (Fruit fly): Pxn, Peroxidasin (Q9VZZ4; physiological direction left-to-right; experimental; PMID:22842973)
- Mus musculus (Mouse): Pxdn, Peroxidasin homolog (Q3UQ28; physiological direction left-to-right; experimental; PMID:22842973)

Literature: PMID:22842973
